H1-7 (Homo sapiens): relations recorded in Comparative Toxicogenomics Database

H1-7 is affected by 2-palmitoylglycerol [PMID 37199045]; Arsenic [PMID 25304211]; benzo[a]pyrene [PMID 27901495]; clothianidin [PMID 31626844]; p-chloromercuribenzoic acid [PMID 27188386].